EC 1.14.19.9: tryptophan 7-halogenase (BRENDA)
Synonyms: flavin-dependent halogenase, halogenase, PrnA, RebH, Trp 7-hal, Trp-7-Hal
MetaCyc pathways: pyrrolnitrin biosynthesis; rebeccamycin biosynthesis

Dong, C.; Kotzsch, A.; Dorward, M.; van Pee, K.H.; Naismith, J.H. Crystallization and X-ray diffraction of a halogenating enzyme, tryptophan 7-halogenase, from Pseudomonas fluorescens (2004), Acta Crystallogr. Sect. D, 60, 1438-1440.
Organisms: Pseudomonas fluorescens
Natural substrates and products: first step in pyrrolnitrin biosynthetic pathway
Subunits: x * 61074, native protein, x * 61641, selenomethionine derivative, mass spectrometry
Molecular weight: 61074 Da (x * 61074, native protein, x * 61641, selenomethionine derivative, mass spectrometry); 61641 Da (x * 61074, native protein, x * 61641, selenomethionine derivative, mass spectrometry)
Crystal structure: in complex with tryptophan and FAD and selenomethionine derivative

Unversucht, S.; Hollmann, F.; Schmid, A.; van Pee, K. FADH2-dependence of tryptophan 7-halogenase (2005), Adv. Synth. Catal., 347, 1163-1167.
Organisms: Pseudomonas fluorescens
Reaction and mechanism: tryptophan + FADH2 + chloride + O2 + H+ = 7-chloro-L-tryptophan + FAD + 2 H2O monooxygenase-like mechanism proposed. First, FADH2 is produced by a flavin reductase using NADH. FADH2 binds to flavin-free enzyme and reacts to enzyme-bound 4alpha-flavin hydroperoxide which attacks L-tryptophan. Activated tryptophan is attacked by chloride as a nucleophile, the resulting halohydrin is dehydrated to the end product 7-chlorotryptophan
Substrates and products: L-tryptophan + FADH2 + Cl- + O2 + H+ regioselective reaction; products: 7-chloro-L-tryptophan + FAD + H2O
Cofactors: FADH2 required, purified enzyme does not contain flavin. FADH2 may be provided by a flavin reductase or by regeneration via the organometallic complex (pentamethylcyclopentadienyl)rhodium-bipyridine
Inhibitors (-): formate complete loss of activity above 200 mM
kcat (1/s): 0.0018 (25R)-3beta-hydroxycholest-5-en-27-oate pH 7.2, 30°C, in vitro two-component system of enzyme and flavin reductase to provide FADH2

Yeh, E.; Cole, L.J.; Barr, E.W.; Bollinger, J.M.; Ballou, D.P.; Walsh, C.T. Flavin redox chemistry precedes substrate chlorination during the reaction of the flavin-dependent halogenase RebH (2006), Biochemistry, 45, 7904-7912.
Organisms: Lentzea aerocolonigenes
Reaction and mechanism: tryptophan + FADH2 + chloride + O2 + H+ = 7-chloro-L-tryptophan + FAD + 2 H2O (FADH2 and O2 form an 4alpha-FAD-OOH intermediate that decays to 4alpha-FAD-OH. Tryptophan likely does not react directly with any flavin intermediate. Substrate chlorination occurs after completion of the flavin redox reactions)
Natural substrates and products: first step in biosynthesis of rebeccamycin; tryptophan + FADH2 + O2 + Cl- + H+ -> 7-chlorotryptophan + FAD + H2O (initial step of rebeccamycin biosynthesis)
Cofactors: FADH2
KM: stopped-flow analysis of flavin intermediates
kcat: 0.012 s-1 for FADH2 (4°C); 0.05 s-1 for tryptophan (ranges from 0.02 s-1 to 0.05 s-1 for different preparations, 25°C); 0.12 s-1 for FADH2 (25°C)
pH optimum: 7.5 (end-point assay for single-turnover reactions)
Temperature optimum: 25 °C (end-point assay for single-turnover reactions)
Purification: RebH is purified by size-exclusion chromatography
Names used: halogenase; RebH

Yeh, E.; Garneau, S.; Walsh, C.T. Robust in vitro activity of RebF and RebH, a two-component reductase/halogenase, generating 7-chlorotryptophan during rebeccamycin biosynthesis (2005), Proc. Natl. Acad. Sci. USA, 102, 3960-3965.
Organisms: Lentzea aerocolonigenes, Lentzea aerocolonigenes 39243
Protein: rebH (Q8KHZ8) (Halogenation requires the presence of RebF, which catalyzes the NADH-dependent reduction of FAD to provide FADH2 for the halogenase) [Lentzea aerocolonigenes, Lentzea aerocolonigenes 39243]
Reaction and mechanism: tryptophan + FADH2 + chloride + O2 + H+ = 7-chloro-L-tryptophan + FAD + 2 H2O (proposed mechanism: after formation of a FAD-OOH intermediate, the reactive chlorine is generated as a FAD-O-Cl intermediate. Chlorination of L-tryptophan proceeds by attack of the aromatic pi electrons on the intermediate in a two-electron mechanism and abstraction of a proton generates the final product) [Lentzea aerocolonigenes]
Substrates and products: L-tryptophan + FADH2 + Br- + O2 + H+ -> 7-bromo-L-tryptophan + FAD + H2O (product: identity of product is confirmed by ESI-MS and 1H-NMR. Reaction is selective for the 7-position. Brominating activity is about 75% of chlorinating activity) [Lentzea aerocolonigenes, Lentzea aerocolonigenes 39243]; L-tryptophan + FADH2 + Cl- + O2 + H+ -> 7-chloro-L-tryptophan + FAD + H2O (product: identity of product is confirmed by ESI-MS and 1H-NMR) [Lentzea aerocolonigenes, Lentzea aerocolonigenes 39243]; O2 and presence of RebF, which catalyzes the NADH-dependent reduction of FAD to provide FADH2 for the halogenase, are required for reaction. 54% of available L-tryptophan are converted within 5 min when the reaction is prepapred anaerobically and O2 is introduced slowly. Reaction rate drops by 90% in air-saturated conditions. No substrate: fluoride, iodide [Lentzea aerocolonigenes, Lentzea aerocolonigenes 39243]
Cofactors: FADH2 [Lentzea aerocolonigenes]; no cofactor: NADPH, FMN [Lentzea aerocolonigenes]
KM: 0.002 mM for L-tryptophan (pH 7.5) [Lentzea aerocolonigenes]
kcat: 0.023 s-1 for L-tryptophan (pH 7.5) [Lentzea aerocolonigenes]
Variants: gene disruption mutant, no production of pyrroindomycin B, but still production of pyrroindomycin A [Lentzea aerocolonigenes]
Purification: recombinant enzyme [Lentzea aerocolonigenes]
Names used: RebH [Lentzea aerocolonigenes]

Dong, C.; Flecks, S.; Unversucht, S.; Haupt, C.; van Pee, K.H.; Naismith, J.H. Tryptophan 7-halogenase (PrnA) structure suggests a mechanism for regioselective chlorination (2005), Science, 309, 2216-2219.
Organisms: Pseudomonas fluorescens
Reaction and mechanism: tryptophan + FADH2 + chloride + O2 + H+ = 7-chloro-L-tryptophan + FAD + 2 H2O (FADH2 reacts with O2 to make peroxyflavin, which is decomposed by Cl-. the resulting HOCl is guided through the tunnel to tryptophan, where it is activated to participate in electrophilic aromatic substitution)
Crystal structure: protein without ligands and in presence of tryptophan and 7-chlorotryptophan
Names used: PrnA

Yeh, E.; Blasiak, L.C.; Koglin, A.; Drennan, C.L.; Walsh, C.T. Chlorination by a long-lived intermediate in the mechanism of flavin-dependent halogenases (2007), Biochemistry, 46, 1284-1292.
Organisms: Lentzea aerocolonigenes
Reaction and mechanism: tryptophan + FADH2 + chloride + O2 + H+ = 7-chloro-L-tryptophan + FAD + 2 H2O (reaction mechanism)
Natural substrates and products: L-tryptophan + FADH2 + Cl- + O2 -> 7-chloro-L-tryptophan + FAD + H2O (formation of 7-chlorotryptophan as the initial step in the biosynthesis of antitumor agent rebeccamycin)
Substrates and products: L-tryptophan + FADH2 + Cl- + O2 -> 7-chloro-L-tryptophan + FAD + H2O (reaction of FADH2, Cl-, and O2 in the active site, involving active site Lys79, generates the powerful oxidant HOCl, which was presumed to carry out the chlorination reaction, formation of a long-living chlorinating intermediate, which remains on the enzyme after removal of FAD and transfers chlorine to tryptophan with kinetically competent rates, substrate binding structure, overview)
Cofactors: FAD (dependent on, binding structure, overview)
KM: kinetics analysis of apo-enzyme and ligand-bound enzyme
Specific activity: 0.17 µmol/min/mg (4°C); 0.29 µmol/min/mg (25°C)
Variants: K79A (inactive mutant with abolished FAD binding); K79M (inactive mutant with abolished FAD binding)
Temperature optimum: 25 °C (assay at)
Crystal structure: apo-enzyme or enzyme bound to FAD or L-tryptophan, X-ray diffraction structure determination and analysis at 2.08-2.3 A resolution
Names used: flavin-dependent halogenase; RebH

Hölzer, M.; Burd, W.; Reißig, H.U.; van pee, K.-H. Substrate specificity and regioselectivity of tryptophan 7-halogenase from Pseudomonas fluorescens BL915 (2001), Adv. Synth. Catal., 343, 591-595.
Organisms: Pseudomonas fluorescens, Pseudomonas fluorescens BL915
Protein: prnA (Q9RPG3) (BL915) [Pseudomonas fluorescens, Pseudomonas fluorescens BL915]
Natural substrates and products: tryptophan + FADH2 + Cl- + O2 + H+ -> 7-chloro-tryptophan + FAD + H2O (chlorination of its natural substrate tryptophan exclusively at the 7-position, a position at which direct chemical chlorination is not possible) [Pseudomonas fluorescens, Pseudomonas fluorescens BL915]
Substrates and products: Trp 7-hal can accept a number of different tryptophan, indole, and phenylpyrrole derivatives (e.g. 3-(2'-aminophenyl)pyrrole or monodechloroaminopyrrolnitrin), but only tryptophan is regioselectively chlorinated in the 7-position of the indole ring. With all the other compounds, the reaction proceeds with a relaxed regioselectivity [Pseudomonas fluorescens, Pseudomonas fluorescens BL915]; tryptophan + FADH2 + Cl- + O2 + H+ -> 7-chloro-tryptophan + FAD + H2O [Pseudomonas fluorescens, Pseudomonas fluorescens BL915]
Names used: Trp 7-hal [Pseudomonas fluorescens]

Keller, S.; Wage, T.; Hohaus, K.; Hölzer, M.; Eichhorn, E.; van Pee, K.H. Purification and Partial Characterization of Tryptophan 7-Halogenase (PrnA) from Pseudomonas fluorescens (2000), Angew. Chem. Int. Ed. Engl., 39, 2300-2302.
Organisms: Pseudomonas fluorescens
Natural substrates and products: L-tryptophan + FADH2 + Cl- + O2 + H+ -> 7-chloro-L-tryptophan + FAD + H2O (the enzyme is involved in biosynthesis of pyrrolnitrin)
Cofactors: FADH2 (the enzyme is specific for FADH2)
Specific activity: PrnA activities are determined after addition of flavin reductase (SsuE). Without reductase, fractions after elution from the molecular sieve column do not show any activity
Names used: PrnA; Trp-7-Hal

Hammer, P.E.; Hill, D.S.; Lam, S.T.; van Pee, K.H.; Ligon, J.M. Four genes from Pseudomonas fluorescens that encode the biosynthesis of pyrrolnitrin (1997), Appl. Environ. Microbiol., 63, 2147-2154.
Organisms: Pseudomonas fluorescens
Protein: prnA (P95480)
Cloning: cloned by PCR and fused to the tac promoter from Escherichia coli

van Pee, K.H.; Patallo, E.P. Flavin-dependent halogenases involved in secondary metabolism in bacteria (2006), Appl. Microbiol. Biotechnol., 70, 631-641.
Organisms: Lentzea aerocolonigenes, Pseudomonas fluorescens
Protein: rebH (Q8KHZ8) [Lentzea aerocolonigenes]; prnA (Q4KAM7) [Pseudomonas fluorescens]
Natural substrates and products: tryptophan + FADH2 + Cl- + O2 + H+ -> 7-chloro-tryptophan + FAD + H2O (rebeccamycin biosynthesis) [Lentzea aerocolonigenes, Pseudomonas fluorescens]
Substrates and products: tryptophan + FADH2 + Cl- + O2 + H+ -> 7-chloro-tryptophan + FAD + H2O [Lentzea aerocolonigenes, Pseudomonas fluorescens]
Molecular weight: 61100 Da [Pseudomonas fluorescens]
Names used: PrnA [Pseudomonas fluorescens]; RebH [Lentzea aerocolonigenes]

Kirner, S.; Hammer, P.E.; Hill, D.S.; Altmann, A.; Fischer, I.; Weislo, L.J.; Lanahan, M.; van Pee, K.H.; Ligon, J.M. Functions encoded by pyrrolnitrin biosynthetic genes from Pseudomonas fluorescens (1998), J. Bacteriol., 180, 1939-1943.
Organisms: Pseudomonas fluorescens
Protein: prnA (P95480)
Natural substrates and products: L-tryptophan + FADH2 + Cl- + O2 + H+ -> 7-chloro-L-tryptophan + FAD + H2O (the enzyme is involved in biosynthesis of pyrrolnitrin)
Substrates and products: L-tryptophan + FADH2 + Cl- + O2 + H+ -> 7-chloro-L-tryptophan + FAD + H2O
Names used: PrnA

Bitto, E.; Huang, Y.; Bingman, C.A.; Singh, S.; Thorson, J.S.; Phillips, G.N. Jr. The structure of flavin-dependent tryptophan 7-halogenase RebH (2008), Proteins, 70, 289-293.
Organisms: Lentzea aerocolonigenes
Protein: rebH (Q8KHZ8)
Substrates and products: L-tryptophan + FADH2 + Br- + O2 + H+ -> 7-bromo-L-tryptophan + FAD + H2O; L-tryptophan + FADH2 + Cl- + O2 + H+ -> 7-chloro-L-tryptophan + FAD + H2O
Cofactors: FADH2
Crystal structure: hanging drop method, structural analysis of RebH in its apo-form as well as in a complex with both tryptophan and FAD
Cloning: expression in Escherichia coli
Purification: recombinant enzyme
Names used: RebH

Bitto, E.; Huang, Y.; Bingman, C.A.; Singh, S.; Thorson, J.S.; Phillips, G.N. The structure of flavin-dependent tryptophan 7-halogenase RebH (2008), Proteins Struct. Funct. Genet., 70, 289-293.
Organisms: Lentzea aerocolonigenes
Protein: rebH (Q8KHZ8)
Crystal structure: hanging drop method, structural analysis of the enzyme in its apo-form as well as in a complex with both tryptophan and FAD at resolution of 2.5 A
Cloning: expression in Escherichia coli strain BL21(DE3)
Names used: RebH

Lang, A.; Polnick, S.; Nicke, T.; William, P.; Patallo, E.; Naismith, J.; Van Pee, K. Changing the regioselectivity of the tryptophan 7-halogenase PrnA by site-directed mutagenesis (2011), Angew. Chem. Int. Ed. Engl., 50, 2951-2953.
Organisms: Pseudomonas fluorescens
Natural substrates and products: tryptophan + FADH2 + Cl- + O2 + H+ -> 7-chloro-L-tryptophan + FAD + 2 H2O
Cofactors: flavin (dependent on)
KM: 0.0499 mM for tryptophan (His-tagged recombinant wild type enzyme, at 30°C, pH not specified in the publication); 0.1986 mM for tryptophan (His-tagged recombinant mutant enzyme F103A, at 30°C, pH not specified in the publication); 1.785 mM for tryptophan (His-tagged recombinant mutant enzyme H101A, at 30°C, pH not specified in the publication); 1.814 mM for tryptophan (His-tagged recombinant mutant enzyme W455A, at 30°C, pH not specified in the publication)
kcat: 0.018 s-1 for tryptophan (His-tagged recombinant mutant enzyme W455A, at 30°C, pH not specified in the publication); 0.021 s-1 for tryptophan (His-tagged recombinant mutant enzyme H101A, at 30°C, pH not specified in the publication); 0.067 s-1 for tryptophan (His-tagged recombinant mutant enzyme F103A, at 30°C, pH not specified in the publication); 0.11 s-1 for tryptophan (His-tagged recombinant wild type enzyme, at 30°C, pH not specified in the publication)
Variants: F103A (the mutant shows increased Km and reduced kcat values compared to the wild type enzyme); F103A/W455A (inactive); H101A (the mutant shows increased Km and reduced kcat values compared to the wild type enzyme); W455A (the mutant shows increased Km and reduced kcat values compared to the wild type enzyme)
Cloning: expressed in Escherichia coli
Purification: nickel chelating Sepharose column chromatography
Names used: PrnA

Glenn, W.S.; Nims, E.; OConnor, S.E. Reengineering a tryptophan halogenase to preferentially chlorinate a direct alkaloid precursor (2011), J. Am. Chem. Soc., 133, 19346-19349.
Organisms: Lentzea aerocolonigenes
Protein: rebH (Q8KHZ8)
Natural substrates and products: tryptophan + FADH2 + Cl- + O2 + H+ -> 7-chloro-L-tryptophan + FAD + H2O
Substrates and products: tryptamine + FADH2 + Cl- + O2 + H+ -> 7-chloro-L-tryptamine + FAD + H2O
Cofactors: FADH2
Variants: Y455W (the mutant preferentially uses tryptamine as substrate)
Cloning: mutant enzyme Y455W is expressed in Catharanthus roseus
Names used: RebH

Frese, M.; Sewald, N. Enzymatic halogenation of tryptophan on a gram scale (2015), Angew. Chem. Int. Ed. Engl., 54, 298-301 .
Organisms: Lentzea aerocolonigenes
Protein: rebH (Q8KHZ8)
Substrates and products: 5-hydroxy-L-tryptophan + FADH2 + chloride + O2 + H+ -> 7-chloro-5-hydroxy-L-tryptophan + FAD + 2 H2O (regioselective halogenation, recombinant enzyme); D-tryptophan + FADH2 + bromide + O2 + H+ -> 7-bromo-D-tryptophan + FAD + 2 H2O (regioselective halogenation, recombinant enzyme); L-tryptophan + FADH2 + bromide + O2 + H+ -> 7-bromo-L-tryptophan + FAD + 2 H2O (best substrates, regioselective halogenation, recombinant enzyme)
Cofactors: FAD (FAD-dependent halogenase); NAD+
Variants: for optimization of the enzymatic regioselective halogenation process, a method that is easily scalable up to gram scale is established. An active FAD-dependent halogenase is co-immobilized with all auxiliary enzymes necessary for halogenation, formation of cross-linked enzyme aggregates (CLEAs) might stabilize its quaternary structure
Subunits: dimer
pH optimum: 7.4 (assay at)
Temperature optimum: 25 °C (assay at)
Cloning: recombinant expression in Escherichia coli
Names used: flavin-dependent tryptophan halogenase; RebH; Trp-7-halogenase

Fraebel, S.; Krischke, M.; Staniek, A.; Warzecha, H. Recombinant flavin-dependent halogenases are functional in tobacco chloroplasts without co-expression of flavin reductase genes (2016), Biotechnol. J., 11, 1586-1594 .
Organisms: Lentzea aerocolonigenes
Protein: rebH (Q8KHZ8)
Natural substrates and products: 6-chloro-L-tryptophan + FADH2 + chloride + O2 + H+ -> 6,7-dichloro-L-tryptophan + FAD + 2 H2O; L-tryptophan + FADH2 + chloride + O2 + H+ -> 7-chloro-L-tryptophan + FAD + 2 H2O
Cofactors: FAD
Cloning: gene rebH, functional recombinant expression of Yfp-tagged enzyme in Nicotianan benthamiana leaf cytosol via Agrobacterium tumefaciens tranfection method under control of the CaMV 35S promoter leading to formation of 7-chlorotryptophan, coexpression with gene rebF from Lechevalieria aerocolonigenes, different genetic constructs, overview. Coexpression and concerted activity of tryptophan 6-halogenase Stth, EC 1.14.19.59, and RebH lead to formation of 6,7-halotryptophan
Names used: RebH

Frese, M.; Guzowska, P.; Voss, H.; Sewald, N. Regioselective enzymatic halogenation of substituted tryptophan derivatives using the FAD-dependent halogenase RebH (2014), ChemCatChem, 6, 1270-1276 .
Organisms: Lentzea aerocolonigenes
Protein: rebH (Q8KHZ8)
Natural substrates and products: L-tryptophan + FADH2 + chloride + O2 + H+ -> 7-chloro-L-tryptophan + FAD + 2 H2O
Substrates and products: 5-amino-L-tryptophan + FADH2 + chloride + O2 + H+ -> 7-chloro-5-amino-L-tryptophan + FAD + 2 H2O; 5-bromo-L-tryptophan + FADH2 + chloride + O2 + H+ -> 7-chloro-5-bromo-L-tryptophan + FAD + 2 H2O; 5-fluoro-L-tryptophan + FADH2 + chloride + O2 + H+ -> 7-chloro-5-fluoro-L-tryptophan + FAD + 2 H2O; 5-hydroxy-L-tryptophan + FADH2 + chloride + O2 + H+ -> 7-chloro-5-hydroxy-L-tryptophan + FAD + 2 H2O; 5-methyl-L-tryptophan + FADH2 + chloride + O2 + H+ -> 7-chloro-5-methyl-L-tryptophan + FAD + 2 H2O; a combination of tryptophan synthase from Salmonella enterica and tryptophan-7-halogenase RebH from Lechevalieria aerocolonigenes for the regioselective halogenation of substituted tryptophan derivatives. An array of C5- and C6-substituted tryptophan derivatives is synthesized and 7-halogenated by RebH. Halogenation products of tryptophan derivatives by RebH, overview. Halogenation occurs in many cases preferably in the electronically unfavored C7 position, even in presence of deactivating ortho/para-directing groups like 5-fluoro
Cofactors: FAD
pH optimum: 7.4 (assay at)
Temperature optimum: 25 °C (assay at)
Cloning: gene RebH, recombinant expression of His-tagged enzyme in Escherichia coli strain BL21(DE3)
Purification: recombinant His-tagged enzyme from Escherichia coli strain BL21(DE3) by immobilized metal affinity chromatography
Names used: FAD-dependent halogenase; L-tryptophan-7-halogenase; RebH; Trp halogenase

Heemstra, J.R.Jr.; Walsh, C.T. Tandem action of the O2- and FADH2-dependent halogenases KtzQ and KtzR produce 6,7-dichlorotryptophan for Kutzneride assembly (2008), J. Am. Chem. Soc., 130, 14024-14025 .
Organisms: Kutzneria sp. 744
Protein: ktzQ (A8CF75)
Natural substrates and products: L-tryptophan + FADH2 + chloride + O2 + H+ -> 7-chloro-L-tryptophan + FAD + 2 H2O
Substrates and products: 6-chloro-L-tryptophan + FADH2 + chloride + O2 + H+ -> 6,7-dichloro-L-tryptophan + FAD + 2 H2O; KtzQ shows no activity for chlorination of piperazic acid or gamma,delta-dehydropiperazic acid but is active when incubated with L-Trp. Substrate specificity of KtzQ in a coupled assay system with flavin reductase KtzS, overview. Product analysis with NMR spectroscopy and ESI-mass spectrometry. KtzQ is a regiospecific tryptophan-7-halogenase
Cofactors: FAD
KM: 0.002 mM for L-tryptophan (about, pH 7.0, temperature not specified in the publication, recombinant His-tagged enzyme); 0.002 mM for 6-chloro-L-tryptophan (about, pH 7.0, temperature not specified in the publication, recombinant His-tagged enzyme)
kcat: 0.0012 s-1 for 6-chloro-L-tryptophan (pH 7.0, temperature not specified in the publication, recombinant His-tagged enzyme); 0.0032 s-1 for L-tryptophan (pH 7.0, temperature not specified in the publication, recombinant His-tagged enzyme)
Function: metabolism (tryptophan 7-halogenase catalyzes chlorination of free tryptophan to 7-chlorotryptophan, which is the first step in the antibiotic pyrrolnitrin biosynthesis. Purified KtzQ and KtzR are tandem acting halogenases that catalyze the regiospecific dichlorination of L-tryptophan to produce 6,7-dichloro-L-tryptophan, KtzQ is specific for L-Trp or 6-chloro-L-Trp halogenation at C-7, while KtzR is specific for halogenation of C-6 of 7-chloro-L-Trp); physiological function (enzyme KtzQ (along with the flavin reductase KtzS) acts to chlorinate at the 7-position of L-tryptophan)
pH optimum: 7 (assay at)
Cloning: gene ktzQ, cloned from genomic DNA, DNA and amino acid sequence determination and analysis, recombinant expression as soluble N-terminally His6-tagged enzyme in Escherichia coli strain BL21(DE3)
Purification: recombinant soluble N-terminally His6-tagged enzyme from Escherichia coli strain BL21(DE3) by nickel affinity chrmatography and gel filtration
Names used: KtzQ; PrnA

Karabencheva-Christova, T.G.; Torras, J.; Mulholland, A.J.; Lodola, A.; Christov, C.Z. Mechanistic insights into the reaction of chlorination of tryptophan catalyzed by tryptophan 7-halogenase (2017), Sci. Rep., 7, 17395 .
Organisms: Pseudomonas fluorescens
Protein: prnA (P95480)
Reaction and mechanism: tryptophan + FADH2 + chloride + O2 + H+ = 7-chloro-L-tryptophan + FAD + 2 H2O (reaction mechanism, combined quantum mechanical/molecular mechanical (QM/MM) calculations of potential energy and free energy surfaces, using the structure, PDB ID 2AR8, and employing density functional theory. First reaction step is the formation of an arenium ion (Wheland intermediate), the second reaction step is the deprotonation of the Wheland intermediate by residue E346 oxygen, at the final stage of the mechanism residues K79 and E346 are regenerated)
Natural substrates and products: tryptophan + FADH2 + chloride + O2 + H+ -> 7-chloro-L-tryptophan + FAD + 2 H2O
Cofactors: FAD
Function: metabolism (tryptophan 7-halogenase catalyzes chlorination of free tryptophan to 7-chlorotryptophan, which is the first step in the antibiotic pyrrolnitrin biosynthesis)
Names used: PrnA